Palmer2014 - Effect of IL-1β-Blocking therapies in T2DM - Disease Condition (BioModels BIOMD0000000620)

Organism: Homo sapiens
Publication: PMID 24918743
Annotated as: GO:0050702

Palmer2014 - Effect of IL-1β-Blocking therapies in T2DM - Disease Condition
This is the model with disease state initial conditions. A few changes were made to the model equations in order to bypass the circular dependencies apparent in SBML. Coupled algebraic equations for the species Glucose, Insulin and Proinsulin were changed to reactions which represent the ordinary differential equations found in a previously published model by De Gaetano et al (2008), [MODEL1112110003]. This reference was used by the present authors for the algebraic equations. The original Mathematica code, obtained from the supplementary material of the article can be downloaded from the link below: [Palmer2014_notebook.nb].
This model is described in the article:
Effects of IL-1β-Blocking Therapies in Type 2 Diabetes Mellitus: A Quantitative Systems Pharmacology Modeling Approach to Explore Underlying Mechanisms.
Palmér R, Nyman E, Penney M, Marley A, Cedersund G, Agoram B.
CPT Pharmacometrics Syst Pharmacol. 2014 Jun 11;3:e118.
Abstract:
Recent clinical studies suggest sustained treatment effects of interleukin-1β (IL-1β)-blocking therapies in type 2 diabetes mellitus. The underlying mechanisms of these effects, however, remain underexplored. Using a quantitative systems pharmacology modeling approach, we combined ex vivo data of IL-1β effects on β-cell function and turnover with a disease progression model of the long-term interactions between insulin, glucose, and β-cell mass in type 2 diabetes mellitus. We then simulated treatment effects of the IL-1 receptor antagonist anakinra. The result was a substantial and partly sustained symptomatic improvement in β-cell function, and hence also in HbA1C, fasting plasma glucose, and proinsulin-insulin ratio, and a small increase in β-cell mass. We propose that improved β-cell function, rather than mass, is likely to explain the main IL-1β-blocking effects seen in current clinical data, but that improved β-cell mass might result in disease-modifying effects not clearly distinguishable until >1 year after treatment.


Species
- IL1b: initial 5; UniProt P01584 IL1B. Units: ng / ml
- IL1Ra: initial 40; UniProt P18510 IL1RN. Units: ng / ml
- Anakinra: initial 0; UniProt P18510 IL1RN; CHEBI:52217
- Proinsulin: initial 43; UniProt P01308 INS. Units: pM
- Insulin: initial 100; UniProt P01308 INS. Units: pM
- TigB: initial 0.1865; GO:0030073. Units: pM min-1 (% beta-cells)-1
- B: initial 40; BTO:0000783. Units: % of healthy
- f: initial 0.0427776; GO:0030073
- Anakinrasc: initial 0; UniProt P18510 IL1RN
- Glucose: initial 10.8; CHEBI:17234. Units: pM
- a1c1: initial 0.122997; EFO:0004541
- rbc1: initial 8.627; CL:0000232
- a1c2: initial 0.244266; EFO:0004541
- rbc2: initial 8.50573; CL:0000232
- a1c3: initial 0.363829; EFO:0004541
- rbc3: initial 8.38617; CL:0000232
- a1c4: initial 0.481712; EFO:0004541
- rbc4: initial 8.26829; CL:0000232
- a1c5: initial 0.597938; EFO:0004541
- rbc5: initial 8.15206; CL:0000232
- a1c6: initial 0.71253; EFO:0004541
- rbc6: initial 8.03747; CL:0000232
- a1c7: initial 0.825512; EFO:0004541
- rbc7: initial 7.92449; CL:0000232
- a1c8: initial 0.936905; EFO:0004541
- rbc8: initial 7.8131; CL:0000232
- a1c9: initial 1.04673; EFO:0004541
- rbc9: initial 7.70327; CL:0000232
- a1c10: initial 1.15502; EFO:0004541
- rbc10: initial 7.59498; CL:0000232
- a1c11: initial 1.26178; EFO:0004541
- rbc11: initial 7.48822; CL:0000232
- a1c12: initial 1.36704; EFO:0004541
- rbc12: initial 7.38296; CL:0000232
- hba1c: initial 8.7; fixed; EFO:0004541

Reactions
1. TigB_up: (nothing) => TigB
   rate = taus * ks * (1 - vs * IL1R / (kms + IL1R))
2. TigB_down: TigB => (nothing)
   rate = taus * TigB
3. Bcell_replication: (nothing) => B
   rate = replication * B
4. Bcell_apoptosis: B => (nothing)
   rate = apoptosis * B
5. proinsulin_sec_up: (nothing) => f
   modifier: Glucose (raises the rate)
   rate = tauf * kf * (1 + vfg * Glucose^xfg / (kmfg^xfg + Glucose^xfg)) * (1 + vf * IL1R / (kmf + IL1R))
6. proinsulin_sec_down: f => (nothing)
   rate = tauf * f
7. IL1b_treatment: (nothing) => IL1b
   rate = {(1 - placebo_on) * k1 * il1bH if time < 91; otherwise (1 - placebo_on) * k2 * (il1b0 + kplacebo * time)}
8. IL1b_degradation: IL1b => (nothing)
   rate = {(1 - placebo_on) * k1 * IL1b if time < 91; otherwise (1 - placebo_on) * k2 * IL1b}
9. IL1b_placebo: (nothing) => IL1b
   rate = placebo_on * kplacebo
10. AnakinraSC_elimination: Anakinrasc => (nothing)
   rate = kab * Anakinrasc
11. Anakinra_absorption: (nothing) => Anakinra
   modifier: Anakinrasc (raises the rate)
   rate = kab * Anakinrasc / Vp
12. Anakinra_elimination: Anakinra => (nothing)
   rate = CL / Vp * Anakinra
13. Glucose_production: (nothing) => Glucose
   rate = Tgl
14. Basal_glucose_uptake: Glucose => (nothing)
   rate = Kxg * Glucose
15. Insulin_dependent_glucose_uptake: Glucose => (nothing)
   modifier: Insulin (raises the rate)
   rate = Kxgi * Insulin * Glucose
16. Proinsulin_dependent_glucose_uptake: Glucose => (nothing)
   modifier: Proinsulin (raises the rate)
   rate = 0.1 * Kxgi * Proinsulin * Glucose
17. Glucose_dependent_insulin_secretion: (nothing) => Insulin
   modifiers: TigB (raises the rate), B (raises the rate), Glucose (raises the rate)
   rate = (Glucose / Gh)^vh / (1 + (Glucose / Gh)^vh) * TigB * B
18. Insulin_elimination: Insulin => (nothing)
   rate = Kxi * Insulin
19. Glucose_dependent_proinsulin_secretion: (nothing) => Proinsulin
   modifiers: TigB (raises the rate), B (raises the rate), f (raises the rate), Glucose (raises the rate)
   rate = f * (Glucose / Gh)^vh / (1 + (Glucose / Gh)^vh) * TigB * B
20. Proinsulin_elimination: Proinsulin => (nothing)
   rate = 0.1 * Kxi * Proinsulin

Rules and equations
- d(a1c1)/dt = Kglucose * Glucose^lambda * rbc1 - Ktr * a1c1
- d(rbc1)/dt = Kin - Ktr * rbc1 - Kglucose * Glucose^lambda * rbc1
- d(a1c2)/dt = Kglucose * Glucose^lambda * rbc2 + Ktr * a1c1 - Ktr * a1c2
- d(rbc2)/dt = Ktr * rbc1 - Ktr * rbc2 - Kglucose * Glucose^lambda * rbc2
- d(a1c3)/dt = Kglucose * Glucose^lambda * rbc3 + Ktr * a1c2 - Ktr * a1c3
- d(rbc3)/dt = Ktr * rbc2 - Ktr * rbc3 - Kglucose * Glucose^lambda * rbc3
- d(a1c4)/dt = Kglucose * Glucose^lambda * rbc4 + Ktr * a1c3 - Ktr * a1c4
- d(rbc4)/dt = Ktr * rbc3 - Ktr * rbc4 - Kglucose * Glucose^lambda * rbc4
- d(a1c5)/dt = Kglucose * Glucose^lambda * rbc5 + Ktr * a1c4 - Ktr * a1c5
- d(rbc5)/dt = Ktr * rbc4 - Ktr * rbc5 - Kglucose * Glucose^lambda * rbc5
- d(a1c6)/dt = Kglucose * Glucose^lambda * rbc6 + Ktr * a1c5 - Ktr * a1c6
- d(rbc6)/dt = Ktr * rbc5 - Ktr * rbc6 - Kglucose * Glucose^lambda * rbc6
- d(a1c7)/dt = Kglucose * Glucose^lambda * rbc7 + Ktr * a1c6 - Ktr * a1c7
- d(rbc7)/dt = Ktr * rbc6 - Ktr * rbc7 - Kglucose * Glucose^lambda * rbc7
- d(a1c8)/dt = Kglucose * Glucose^lambda * rbc8 + Ktr * a1c7 - Ktr * a1c8
- d(rbc8)/dt = Ktr * rbc7 - Ktr * rbc8 - Kglucose * Glucose^lambda * rbc8
- d(a1c9)/dt = Kglucose * Glucose^lambda * rbc9 + Ktr * a1c8 - Ktr * a1c9
- d(rbc9)/dt = Ktr * rbc8 - Ktr * rbc9 - Kglucose * Glucose^lambda * rbc9
- d(a1c10)/dt = Kglucose * Glucose^lambda * rbc10 + Ktr * a1c9 - Ktr * a1c10
- d(rbc10)/dt = Ktr * rbc9 - Ktr * rbc10 - Kglucose * Glucose^lambda * rbc10
- d(a1c11)/dt = Kglucose * Glucose^lambda * rbc11 + Ktr * a1c10 - Ktr * a1c11
- d(rbc11)/dt = Ktr * rbc10 - Ktr * rbc11 - Kglucose * Glucose^lambda * rbc11
- d(a1c12)/dt = Kglucose * Glucose^lambda * rbc12 + Ktr * a1c11 - Ktr * a1c12
- d(rbc12)/dt = Ktr * rbc11 - Ktr * rbc12 - Kglucose * Glucose^lambda * rbc12
- hba1c = 100 * (a1c1 + a1c2 + a1c3 + a1c4 + a1c5 + a1c6 + a1c7 + a1c8 + a1c9 + a1c10 + a1c11 + a1c12) / (a1c1 + a1c2 + a1c3 + a1c4 + a1c5 + a1c6 + a1c7 + a1c8 + a1c9 + a1c10 + a1c11 + a1c12 + rbc1 + rbc2 + rbc3 + rbc4 + rbc5 + rbc6 + rbc7 + rbc8 + rbc9 + rbc10 + rbc11 + rbc12)
- apoptosis = ka * (1 + vha * IL1R^xha / (kmha^xha + IL1R^xha) - vla * IL1R^xla / (kmla^xla + IL1R^xla))
- IL1R = IL1b / (IL1b + km * (1 + (IL1Ra + Anakinra) / ki))
- replication = kr * (1 - vhr * IL1R^xhr / (kmhr^xhr + IL1R^xhr) + vlr * IL1R^xlr / (kmlr^xlr + IL1R^xlr))
- PI_I = Proinsulin / Insulin

Parameters
Kxg = 1.6e-05; Kxi = 0.05; Gh = 9; vh = 4; Ktr = 0.12; Kin = 1.05; lambda = 0.743; Kglucose = 0.000292; vs = 0.7; kms = 0.021; taus = 0.5; kmf = 0.021
tauf = 0.5; vfg = 4; xfg = 4; kmfg = 9; vf = 0.4; vlr = 1.8; kmlr = 0.0011; xlr = 3; vhr = 2.7; kmhr = 0.018; xhr = 0.5; vla = 0.65
kmla = 0.00018; xla = 3; vha = 4.6; kmha = 0.155; xha = 0.666667; km = 8.5; ki = 1.7; ka = 0.000552022; kr = 0.000376393; kf = 0.00957754; ks = 0.291008; Tgl = 0.025405
Kxgi = 2.24e-05; il1bH = 0.05; il1b0 = 5; kplacebo = 0.00137; k1 = 0.2; k2 = 0.0025; kab = 3.94; CL = 432; Vp = 48; Ana_on = 1; placebo_on = 0; Anakinra_dose_counter = 0.5

Events
- Anakinra_Administration_event: when time = Anakinra_dose_counter and Anakinra_dose_counter < 91, set Anakinrasc = Anakinrasc + 100000 * Ana_on, Anakinra_dose_counter = Anakinra_dose_counter + 1